# L-lactate dehydrogenase (lldA, PA2382)

Organism: Pseudomonas aeruginosa PAO1
Location: Cytoplasmic
General function: pyruvate metabolic process, generation of precursor metabolites and energy, oxidation-reduction process
Specific function: glutathione-disulfide reductase activity, FMN binding, catalytic activity, oxidoreductase activity

## Reactions
PAMDB110740 => PAMDB110761

## Gene Ontology
Function: glutathione-disulfide reductase activity; FMN binding; catalytic activity; oxidoreductase activity
Process: pyruvate metabolic process; generation of precursor metabolites and energy; oxidation-reduction process